Pathway figure: Pathway showing initiation and propagation of the cough response (, , , )
Paper: Coughing in Small Animal Patients. Brisa M. Hsieh, et al. Front Vet Sci. 2019;6:513. PMC6985277, F1
